UDP-yelosamine biosynthesis (MetaCyc pathway; reactions matched in BKMS-react)

1. UDP-N-acetyl-alpha-D-glucosamine = UDP-2-acetamido-2,6-dideoxy-alpha-D-xylo-hex-4-ulose + H2O
   enzyme: UDP-N-acetylglucosamine 4,6-dehydratase (configuration-retaining) (EC 4.2.1.135)
   note: natural substrates
   ids: MetaCyc RXN-13252; BRENDA BR50327
2. UDP-2-acetamido-4-amino-2,4,6-trideoxy-alpha-D-galactose + 2-oxoglutarate = UDP-2-acetamido-2,6-dideoxy-alpha-D-xylo-hex-4-ulose + L-glutamate
   enzyme: UDP-4-amino-4,6-dideoxy-N-acetyl-beta-L-altrosamine transaminase (EC 2.6.1.92)
   note: natural substrates
   ids: MetaCyc RXN-15376
3. ATP + UDP-2-acetamido-4-amino-2,4,6-trideoxy-alpha-D-galactose + 2-oxoglutarate = UDP-yelosamine + ADP + phosphate + H+
   enzyme:  (EC 6.3.2.M1)
   note: natural substrates
   ids: MetaCyc RXN-18318
Gene names in square brackets are Swiss-Prot proteins with that EC number.